JWH-073
Mus musculus, Comparative Toxicogenomics Database, MeSH C568258

JWH-073 results in decreased expression of protein:
- Cnr1 (PMID 26361728)

Effects on cell and tissue processes:
- JWH-073 affects adult behavior, in Body Regions (PMID 27449567)
- CNR1 gene mutant form inhibits the reaction [JWH-073 results in decreased behavioral response to pain], in Tail (PMID 27535976)
- JWH-073 results in decreased behavioral response to pain, in Tail (PMID 27535976, 28442584)
- Rimonabant inhibits the reaction [JWH-073 results in decreased behavioral response to pain], in Tail (PMID 28442584)
- JWH-073 results in decreased exploration behavior, in Body Regions (PMID 27449567)
- JWH-073 results in increased heat dissipation, in Body Regions (PMID 28442584)
- Rimonabant inhibits the reaction [JWH-073 results in increased heat dissipation], in Body Regions (PMID 28442584)
- JWH-073 affects multicellular organismal homeostasis, in Body Regions (PMID 27449567)
- JWH-073 results in decreased multicellular organismal movement, in Body Regions (PMID 27449567)
- JWH-073 results in increased multicellular organismal response to stress, in Tail (PMID 27449567)
- JWH-073 results in increased negative regulation of locomotion involved in locomotory behavior, in Body Regions (PMID 26361728)
- CNR1 gene mutant form inhibits the reaction [JWH-073 results in increased positive regulation of GTP binding], in Cerebellum, Microsomes (PMID 27535976)
- JWH-073 inhibits the reaction [1-pentyl-3-(1-naphthoyl)indole results in increased positive regulation of GTP binding], in Hypothalamus (PMID 26361728)
- JWH-073 results in increased positive regulation of GTP binding, in Cerebellum, Microsomes (PMID 27535976)
- JWH-073 results in increased positive regulation of GTP binding, in Spinal Cord, Microsomes (PMID 27535976)
- JWH-073 results in decreased positive regulation of response to external stimulus, in Body Regions (PMID 27449567)
- JWH-073 affects regulation of mechanosensory behavior, in Body Regions (PMID 27449567)
- JWH-073 affects regulation of mechanosensory behavior, in Forelimb (PMID 27449567)
- [Dronabinol results in increased response to organic substance] inhibits the reaction [JWH-073 results in decreased temperature homeostasis], in Body Regions (PMID 26361728)
- JWH-073 results in increased response to organic substance, in Body Regions (PMID 26361728)
- [JWH-073 results in increased response to organic substance] inhibits the reaction [JWH-073 results in decreased temperature homeostasis], in Body Regions (PMID 26361728)
- JWH-073 affects startle response, in Body Regions (PMID 27449567)
- JWH-073 results in decreased temperature homeostasis, in Body Regions (PMID 26361728)
- JWH-073 affects walking behavior, in Body Regions (PMID 27449567)
